Reaction: NADH (MNXM10) + H(+) (MNXM1) + 3-methylbutan-2-one (MNXM36620) = 3-methyl-2-butanol (MNXM117518) + NAD(+) (MNXM8)
Mass and charge balanced.
Compounds:
- NADH (MNXM10; chebi:57945), C21H27N7O14P2, charge -2, SMILES NC(=O)C1=CN([C@@H]2O[C@H](COP(=O)([O-])OP(=O)([O-])OC[C@H]3O[C@@H](N4C=NC5=C4N=CN=C5N)[C@H](O)[C@@H]3O)[C@@H](O)[C@H]2O)C=CC1
- H(+) (MNXM1; mnx:PROTON), H, charge 1, SMILES [H+]
- 3-methylbutan-2-one (MNXM36620; chebi:179699), C5H10O, charge 0, SMILES CC(=O)C(C)C
- 3-methyl-2-butanol (MNXM117518; chebi:77517), C5H12O, charge 0, SMILES CC(C)C(C)O
- NAD(+) (MNXM8; chebi:57540), C21H26N7O14P2, charge -1, SMILES NC(=O)C1=CC=C[N+]([C@@H]2O[C@H](COP(=O)([O-])OP(=O)([O-])OC[C@H]3O[C@@H](N4C=NC5=C4N=CN=C5N)[C@H](O)[C@@H]3O)[C@@H](O)[C@H]2O)=C1

The same reaction in each source database:
- SABIO-RK: NADH + H+ + 3-Methylbutan-2-one = NAD+ + 3-Methylbutan-2-ol

Names: alcohol dehydrogenase
EC numbers: 1.1.1.1 (alcohol dehydrogenase)
Source identifiers: SABIO-RK 8137
MetaNetX MNXR133713
